Pathway: fatty acid beta-oxidation
Organism: Shewanella woodyi (strain ATCC 51908 / MS32)

Class: Lipid metabolism

Member: Fatty acid oxidation complex subunit alpha, gene fadB (Swoo_0021), UniProt B1KCZ3, EC 4.2.1.17, 5.1.2.3, 5.3.3.8, 1.1.1.35
  a (3S)-3-hydroxyacyl-CoA + NAD(+) = a 3-oxoacyl-CoA + NADH + H(+) [RHEA:22432]
  a (3S)-3-hydroxyacyl-CoA = a (2E)-enoyl-CoA + H2O [RHEA:16105]
  a 4-saturated-(3S)-3-hydroxyacyl-CoA = a (3E)-enoyl-CoA + H2O [RHEA:20724]
  (3S)-3-hydroxybutanoyl-CoA = (3R)-3-hydroxybutanoyl-CoA [RHEA:21760]
  a (3Z)-enoyl-CoA = a 4-saturated (2E)-enoyl-CoA [RHEA:45900]
  a (3E)-enoyl-CoA = a 4-saturated (2E)-enoyl-CoA [RHEA:45228]
  Evidence for the pathway: by sequence model
Member: 3-ketoacyl-CoA thiolase, gene fadI (Swoo_3027), UniProt B1KKT1, EC 2.3.1.16
  an acyl-CoA + acetyl-CoA = a 3-oxoacyl-CoA + CoA [RHEA:21564]
  Location: Cytoplasm
  Function: Catalyzes the final step of fatty acid oxidation in which acetyl-CoA is released and the CoA ester of a fatty acid two carbons shorter is formed.
  Evidence for the pathway: by sequence model
